A human gene variant entry

Variations
mutations; OmimVar: 608307

Networks
Urea cycle (nt06010)

Diseases
Carbamoyl phosphate synthetase I deficiency (H00164)

Name of this variant: CPS1 deficiency
KEGG variant 1373v1, Homo sapiens
Type: Loss of function
Gene: CPS1  carbamoyl-phosphate synthase [ammonia], mitochondrial isoform b precursor

References
Kurokawa K et al. Molecular and clinical analyses of Japanese patients with carbamoylphosphate synthetase 1 (CPS1) deficiency. J Hum Genet 52:349-54 (2007) doi:10.1007/s10038-007-0122-9
